MNXR195280: 3-dehydroquinate synthase

Reaction: (6S)-6-Fluorodehydroquinate (MNXM1137555) + phosphate (MNXM9) = (3S)-3-Fluoro-3-deoxy-D-arabino-heptulosonate 7-phosphate (MNXM1137556)
Not balanced or not checked.
Compounds:
- (6S)-6-Fluorodehydroquinate (MNXM1137555; sabiorkM:32394)
- phosphate (MNXM9; chebi:43474), HO4P, charge -2, SMILES [H]OP(=O)([O-])[O-]
- (3S)-3-Fluoro-3-deoxy-D-arabino-heptulosonate 7-phosphate (MNXM1137556; sabiorkM:32395)
EC numbers: 4.2.3.4 (3-dehydroquinate synthase)

The same reaction in each source database:
- SABIO-RK 15918: (3S)-3-Fluoro-3-deoxy-D-arabino-heptulosonate 7-phosphate = Phosphate + (6S)-6-Fluorodehydroquinate
